Type: protein
Organism: Homo sapiens

Curated causal relations that act on it:
SAR1A (Small COPII coat GTPase SAR1A) up-regulates the quantity of [this protein] by binding; target in COPII vesicle.
  Evidence (PMID 30605680): Biogenesis of COPII vesicles is initiated by the activation of the small guanosine triphosphate (GTP)-binding protein secretion-associated Ras-related protein 1 (Sar1) at specialized subdomains of the ER, called ER exit sites (ERES) or transitional ER (tER). Membrane-bound Sar1 then recruits the inner COPII coat subcomplex, the Sec23/24 heterodimer.

Regulated entity: SEC24B
Identifier: O95487
Protein name: Protein transport protein Sec24B